SBML model, repository sybila/biodivine-boolean-models: IL-1 Signaling (part 1 of 4)

Publication: PMID 21968890

The pro-inflammatory cytokines interleukin 1 (IL-1) and 6 (IL-6) are crucially involved in the regulation of a multitude of physiological processes, in particular coordinating the immune response upon bacterial infection and tissue injury. Both interleukins induce complex signalling cascades and trigger the production of mitogenic, pro-proliferative, anti-apoptotic, chemotactic, and pro-angiogenic factors thereby affecting the delicate balance between regenerationvs. invasive growth, tumourigenesis and metastasis. Moreover, several links to insulin resistance have been found within their associated signalling networks. Focusing on this from a systems biology perspective, we introduce comprehensive large-scale network models of IL-1 and IL-6 signalling which are based on a logical modelling approach and reflect the current biological knowledge. Theoretical network analysis enabled us to uncover general topological features and to make testable predictions on the stimulus-response behaviour of the networks. In this context, non-intuitive network-wide species dependencies as well as structures of regulatory feedback and feed-forward mechanisms could be characterised. By integrating high-throughput phosphoproteomic data from primary human hepatocytes we optimised the model structures to obtain models with high prediction accuracy for hepatocytes. Our model-based data analysis, for instance, suggested model modifications regarding (i) Akt contribution to IL-1-stimulated p38 MAPK activation and (ii) insignificant p38 MAPK activation in response to IL-6. In light of the presented results and in conjunction with the detailed model documentations, both models hold great potential for theoretical studies and practical applications.

Compartments: extracellular; cytosol

Species
- ck2: symbol S_15; in extracellular; fixed. Name: Casein Kinase II Heterotetramer composed of two catalytic subunits (alpha chain and/or alpha' chain) and two regulatory subunits (beta chains) Alpha Subun
- ikka: symbol S_21; in extracellular; fixed. Nuclear factor of kappa light polypeptide gene enhancer in B-cells inhibitor, alpha
- mtorc2: symbol S_26; in extracellular; fixed. mTOR complex 2 consists of [1]: Mechanistic target of rapamycin (serine/threonine kinase) UniProt ID: P42345
- socs1: symbol S_36; in extracellular; fixed. Suppressor of cytokine signaling 1 [Homo sapiens(human)]
- pten: symbol S_46; in extracellular; fixed. Phosphatase and tensin homolog
- socs3: symbol S_47; in extracellular; fixed. Suppressor of cytokine signaling 3 [Homo sapiens(human)]
- trika1: symbol S_80; in extracellular; fixed. TRAF6-regulated IKK activator 1 Dimeric E2 enzyme consists of [1]: Ubiquitin-conjugating enzyme E2N [Homo sapiens (human)]
- irakm: symbol S_82; in extracellular; fixed. Inducible negative regulator, restricted to monocytes/macrophages. Interleukin-1 receptor-associated kinase 3 [Homo sapiens (human)]
- abin2: symbol S_84; in extracellular; fixed. UniProt ID:Q8NFZ5 TNFAIP3-interacting protein 2
- src: symbol S_91; in extracellular; fixed. v-src avian sarcoma (Schmidt-Ruppin A-2) viral oncogene homolog [Homo sapiens (human)]
- smyd88: symbol S_98; in extracellular; fixed. Short myD88 protein (no intermediary domain, amino acids 110-157) Myeloid differentiation primary response 88 [Homo sapiens(human)]
- ikkb: symbol S_99; in extracellular; fixed. Inhibitor of kappa light polypeptide gene enhancer in B-cells, kinase beta [Homo sapiens(human)]
- sil1r12: symbol S_108; in extracellular; fixed. Soluble IL-RI/II (IL-1R, type I or II) [1]. Interleukin 1 receptor, type
- pdk1: symbol S_110; in extracellular; fixed. 3-phosphoinositide-dependent protein kinase 1 Uniprot ID: Q15118 Gene Name: PDPK1
- irak1: symbol S_1; in cytosol; initial 0; levels 0-1. Interleukin-1 receptor-associated
- dum_cebp_saa: symbol S_2; in cytosol; initial 0; levels 0-1. Dummy Species [1].
- dum_il1_r2: symbol S_3; in cytosol; initial 0; levels 0-1. Dummy Species [1].
- inos: symbol S_4; in cytosol; initial 0; levels 0-1. Nitric oxide synthase 2, inducible [Homo sapiens
- tdum_tpl2_degr_tp2: symbol S_5; in cytosol; initial 0; levels 0-1. Timescale dummy species [1].
- il8: symbol S_6; in cytosol; initial 0; levels 0-1. Interleukin 8 [Homo sapiens (human)]
- il1b: symbol S_7; in cytosol; initial 0; levels 0-1. Interleukin 1, beta [Homo sapiens (human)]
- ros: symbol S_8; in cytosol; initial 0; levels 0-1. Reactive oxygen species, such as enzymatic intermediates. Click here for more examples.
- sap1: symbol S_9; in cytosol; initial 0; levels 0-1. ELK4, ETS-domain protein (SRF accessory protein 1) [Homo sapiens (human)]
- irak2: symbol S_10; in cytosol; initial 0; levels 0-1. Interleukin-1 receptor-associated kinase 2 [Homo sapiens&
- cebpb: symbol S_11; in cytosol; initial 0; levels 0-1. UniProt ID: P17676 Recommended
- ttp: symbol S_12; in cytosol; initial 0; levels 0-1. ZFP36 ring finger protein [Homo sapiens (human)]
- p105_degr: symbol S_13; in cytosol; initial 0; levels 0-1. Complete and/or limited proteasomal degradation of p105 [1]. Nuclear factor
- atf2: symbol S_14; in cytosol; initial 0; levels 0-1. Activating transcription factor 2 [Homo sapiens(human)]
- ikkbb_nemo: symbol S_16; in cytosol; initial 0; levels 0-1. Canonical heterotrimeric NEMO-containing IKKB kinase (IKK) complexes [1].
- lbp: symbol S_17; in cytosol; initial 0; levels 0-1. Lipopolysaccharide binding protein [Homo sapiens(human)]
- sil1r_ap: symbol S_18; in cytosol; initial 0; levels 0-1. soluble IL-1R accessory protein Gene Name: IL1RAP Uniprot ID: Q9NPH3 Gene ID: 3556
- nemo: symbol S_19; in cytosol; initial 0; levels 0-1. Inhibitor of kappa light polypeptide gene enhancer in B-cells, kinase gamma [Homo sapiens (human)]
- cyt_p38: symbol S_20; in cytosol; initial 0; levels 0-1. Cytosolic p38-mitogen activated protein kinase (MAPK) Recommended name: Mitogen-acti
- cfos: symbol S_22; in cytosol; initial 0; levels 0-1. UniProt ID: P01100
- il1rc: symbol S_23; in cytosol; initial 0; levels 0-1. Heterotrimeric Il-1R signalling complex with cytoplasmic TIR domains [1]. Composed of: Il-1 (alpha or beta) Il-1 a U
- dum_mek4_or_7_jnk: symbol S_24; in cytosol; initial 0; levels 0-1. Dummy Species [1].
- nik: symbol S_25; in cytosol; initial 0; levels 0-1. Mitogen-activated protein kinase kinase kinase 14 [Homo sapiens(human)] UniProt ID: Q99558
- cjun_gene: symbol S_27; in cytosol; initial 0; levels 0-1. Jun proto-oncogene (Homo sapiens) NCBI Gene ID: 3725
- nc_nfkb_pathway: symbol S_28; in cytosol; initial 0; levels 0-1. Noncanonical NF-KB pathway where p52-RelB heterodimers activate the NF-KB pathway [1].
- pip3: symbol S_29; in cytosol; initial 0; levels 0-1. Phosphatidylinositol Triphosphate PubChem ID:
- p50: symbol S_30; in cytosol; initial 0; levels 0-1. Nuclear factor of kappa light polypeptide gene enhancer in B-cells 1 [Homo sa